Transcription factor: SPIB (Spi-B transcription factor)
Species: Homo sapiens
Database: OmniPath curated transcription factor targets

Targets, with the resources that list them (3):
- CD40 (CD40 molecule): ARACNe-GTEx, CollecTRI, DoRothEA, ExTRI, TFactS, TRRD, TRRUST; PMID 10823830
- IL10 (interleukin 10): CollecTRI, CytReg, DoRothEA, ExTRI, HTRI, HTRIdb; PMID 18843277, 20072143, 22698399
- IRF7 (interferon regulatory factor 7): CollecTRI, DoRothEA, HOCOMOCO, TRRUST; PMID 22698399
